MNXR135063: S-Adenosyl-L-methionine:tRNA (uracil-5-)-methyltransferase

Reaction: S-adenosyl-L-homocysteine (MNXM1102167) + tRNA containing thymine (MNXM5315) = S-adenosyl-L-methionine (MNXM1363767) + tRNA (MNXM91319)
Not balanced or not checked.
EC numbers: 2.1.1.35 (tRNA (uracil(54)-C(5))-methyltransferase)

The same reaction in each source database:
- ModelSEED rxn05861 (S-Adenosyl-L-methionine:tRNA (uracil-5-)-methyltransferase): S-Adenosyl-L-methionine + tRNA = S-Adenosyl-homocysteine + tRNA containing thymine
